MAP4K2: pathway-derived functional interactions
Reactome functional interaction network. Organism: Homo sapiens.

- MAP4K2 acts on [activation] MAP3K1.
- MAP4K2 is acted on by [activation] TNF, TNFRSF1A, TRADD, TRAF2.
- MAP4K2 is acted on by [expression control] HIF1A, PAX6, PPARG, USF1.